Pathway figure: A proposed model of the RPL-11.2/RPL-5-PHA-4-mediated lipogenesis pathway required for nucleolar stress-induced lipid accumulation
Paper: PHA-4/FoxA senses nucleolar stress to regulate lipid accumulation in Caenorhabditis elegans. Jieyu Wu, et al. Nat Commun. 2018;9:1195. PMC5864837, F8
Possible Caenorhabditis elegans genes, matched automatically to the figure's text: pod-2, fasn-1, rpl-5, rpl-11.2, pha-4, dgat-2

Caption: A proposed model of the RPL-11.2/RPL-5-PHA-4-mediated lipogenesis pathway required for nucleolar stress-induced lipid accumulation. Nucleolar stress is triggered by perturbation of pre-rRNA transcription and processing, activates PHA-4 expression, which is mediated by RPL-11.2/RPL-5 in C. elegans. Both RPL11 and RPL5 are conserved ribosomal proteins that are required for the nucleolar stress response in mammalian cells. PHA-4 subsequently binds to and transactivates the expression of the lipogenic genes pod-2 encoding acetyl-CoA carboxylase, fasn-1 encoding fatty acid synthase, and dgat-2 encoding diacylglycerol O-acyltransferase 2. Upregulated POD-2, FASN-2, and DGAT-2 expression further promotes the biosynthesis of fatty acids and triacylglycerol (TAG), leading to excessive lipid accumulation. Furthermore, the increased lipid accumulation promotes worm survival under starvation
